D-maltopentaono-1,5-lactone (cpd38384) in ModelSEED biochemistry

formula C30H50O26, charge 0; SMILES O=C1O[C@H](CO)[C@@H](O[C@H]2O[C@H](CO)[C@@H](O[C@H]3O[C@H](CO)[C@@H](O[C@H]4O[C@H](CO)[C@@H](O[C@H]5O[C@H](CO)[C@@H](O)[C@H](O)[C@H]5O)[C@H](O)[C@H]4O)[C@H](O)[C@H]3O)[C@H](O)[C@H]2O)[C@H](O)[C@H]1O; InChIKey WZLSAIPXWOSENT-WVXRWCISSA-N

Synonyms: alpha-D-glucopyranosyl-(1->4)-alpha-D-glucopyranosyl-(1->4)-alpha-D-glucopyranosyl-(1->4)-alpha-D-glucopyranosyl-(1->4)-D-glucono-1,5-lactone

ChEBI 143186

Formed in:
- O2 + Maltopentaose => H2O2 + D-maltopentaono-1,5-lactone (rxn54708)
Consumed in:
- H2O + D-maltopentaono-1,5-lactone => H+ + D-maltopentaonate (rxn54717)